MNXR201016: reaction in the MetaNetX namespace

Reaction: 2-hydroxyhexadecanoate + O2 = 2-oxohexadecanoate + H2O2
Mass and charge balanced.
Compounds:
- 2-hydroxyhexadecanoate (MNXM1106765; chebi:65097), C16H31O3, charge -1, SMILES CCCCCCCCCCCCCCC(O)C(=O)[O-]
- O2 (MNXM735438; chebi:15379), O2, charge 0, SMILES O=O
- 2-oxohexadecanoate (MNXM14272; chebi:176593), C16H29O3, charge -1, SMILES CCCCCCCCCCCCCCC(=O)C(=O)[O-]
- H2O2 (MNXM732620; chebi:16240), H2O2, charge 0, SMILES [H]OO[H]

The same reaction in each source database:
- Rhea 67944: 2-hydroxyhexadecanoate + O2 = 2-oxohexadecanoate + H2O2
